Source: MetaCyc pathway diagram

Processes:
1. luteolin + UDP-α-D-glucuronate => luteolin 7-O-β-D-glucuronide + UDP
   catalysed by: luteolin 7-O-glucuronosyltransferase (needs or is activated by Ca2+, Mg2+) (inhibited by UDP, luteolin)
2. luteolin 7-O-β-D-glucuronide + UDP-α-D-glucuronate => H+ + luteolin 7-O-β-D-diglucuronide + UDP
   catalysed by: luteolin-7-O-glucuronide 2''-O-glucuronosyltransferase (needs or is activated by Ca2+, Mg2+) (inhibited by luteolin, UDP)
3. luteolin 7-O-β-D-diglucuronide + UDP-α-D-glucuronate => UDP + luteolin 7-O-[β-D-glucosyluronate-(1,2)-β-D-glucosiduronate]-4'-O-β-D-glucosiduronate + H+
   catalysed by: luteolin-7-O-diglucuronide 4'-O-glucuronosyltransferase [vacuolar lumen] (inhibited by luteolin [vacuolar lumen], UDP [vacuolar lumen])

The pathway described above is: luteolin triglucuronide biosynthesis

Identifier: PWY-7444
